2-dehydro-3-deoxyglucarate aldolase
KEGG ortholog K01630
Symbol: garL
EC: 4.1.2.20

Reactions catalysed:
5-Dehydro-4-deoxy-D-glucarate <=> Pyruvate + 2-Hydroxy-3-oxopropanoate (R02754)
2-Hydroxy-3-oxopropanoate + Pyruvate <=> 2-Dehydro-3-deoxy-D-glucarate (R03277)

Pathways:
Ascorbate and aldarate metabolism (map00053)
Metabolic pathways (map01100)

Functional classification:
Enzymes > 4. Lyases > 4.1  Carbon-carbon lyases > 4.1.2  Aldehyde-lyases > 4.1.2.20  2-dehydro-3-deoxyglucarate aldolase

Genes in model organisms:
Escherichia coli K-12 MG1655: garL

Cross-references:
COG: COG3836
GO: 0008672

References:
Hubbard BK et al. Evolution of enzymatic activities in the enolase superfamily: characterization of the (D)-glucarate/galactarate catabolic pathway in Escherichia coli. Biochemistry 37:14369-75 (1998) PMID:9772162
